Left side:
- androsterone 3alpha-sulfate [androsterone sulfate(1−)] (outside): CHEBI:133003; formula C19H29O5S, charge -1; SMILES C[C@]12CC[C@@H](OS(=O)(=O)[O-])C[C@@H]1CC[C@@H]1[C@@H]2CC[C@]2(C)C(=O)CC[C@@H]12
- 2 x Na(+) [sodium(1+)] (outside): CHEBI:29101; formula Na, charge 1; SMILES [Na+]
Right side:
- androsterone 3alpha-sulfate [androsterone sulfate(1−)] (inside): CHEBI:133003; formula C19H29O5S, charge -1; SMILES C[C@]12CC[C@@H](OS(=O)(=O)[O-])C[C@@H]1CC[C@@H]1[C@@H]2CC[C@]2(C)C(=O)CC[C@@H]12
- 2 x Na(+) [sodium(1+)] (inside): CHEBI:29101; formula Na, charge 1; SMILES [Na+]
Reaction SMILES (left to right): [H][C@@]12CC[C@]3([H])[C@]([H])(CC[C@]4(C)C(=O)CC[C@@]34[H])[C@@]1(C)CC[C@@H](OS(=O)(=O)[O-])C2.[Na+].[Na+]>>[H][C@@]12CC[C@]3([H])[C@]([H])(CC[C@]4(C)C(=O)CC[C@@]34[H])[C@@]1(C)CC[C@@H](OS(=O)(=O)[O-])C2.[Na+].[Na+]
Status: approved, transport across a membrane, chemically balanced.

Enzymes curated in Swiss-Prot (4 proteins, 4 organisms):
- Homo sapiens (Human): SLC10A6, Sodium-dependent organic anion transporter (Q3KNW5; experimental; PMID:28951227)
- Bos taurus (Bovine): SLC10A6, Sodium-dependent organic anion transporter (A6QP84; by similarity)
- Mus musculus (Mouse): Slc10a6, Sodium-dependent organic anion transporter (Q9CXB2; by similarity)
- Rattus norvegicus (Rat): Slc10a6, Sodium-dependent organic anion transporter (Q70EX6; by similarity)

Literature: PMID:28951227

These participants make up RHEA:71351: androsterone 3alpha-sulfate(out) + 2 Na(+)(out) = androsterone 3alpha-sulfate(in) + 2 Na(+)(in)
